YJR154W (SGD:S000003915)
GO-CAM causal activity model. Organism: Saccharomyces cerevisiae S288C.

Annotated activities:
- YJR154W has no recorded molecular function [no data found: GO_REF:0000015]
- YJR154W has no recorded biological process [no data found: GO_REF:0000015]
Other statements:
- YJR154W (located in cytoplasm) [high throughput direct assay: PMID 14562095]